Target: RAB15
Organism: Homo sapiens
Identifier: P59190
Protein name: Ras-related protein Rab-15

Regulation collected from pathway and interaction resources:
1. EGR4 (Early growth response protein 4) induces transcription of RAB15 [Pavlidis2021; PMID 25411851]
2. FOXP3 (Forkhead box protein P3) regulates transcription of RAB15 [HTRIdb; PMID 20554955]
3. hsa-miR-214 targets the mRNA of RAB15 [miRTarBase; PMID 24386085]

Intercellular roles and location: intracellular, plasma membrane